Organism: Homo sapiens
General function: Involved in metal ion binding
Specific function: Metallothioneins have a high content of cysteine residues that bind various heavy metals; these proteins are transcriptionally regulated by both heavy metals and glucocorticoids
Domains: Metallothio (PF00131)

## Associated metabolites
Cadmium

## Gene Ontology
Function: ion binding; cation binding; metal ion binding; binding

## References
PMID 15489334, PMID 8119276, PMID 2444457, PMID 3403543

Protein: Metallothionein-1G (gene MT1G, UniProt P13640, HMDBP10887, locus 16q13); also called MT-1G, MT-1K, MT-IG, Metallothionein-1K, Metallothionein-IG